Organism: Homo sapiens
Source: DisGeNet, disease

Members (23):
- AGTR2, ARHGEF9, ATRX, CASK, DIPK2B, DLG3, FGD1, GDI1, IL1RAPL1, IQSEC2, MAOA, OPHN1, PCDH19, PQBP1, PTCHD1, RAB39B, RAB40AL, SLC6A8, SYP, UPF3B, ZNF41, ZNF674, ZNF711

Category: Mental Retardation, X-Linked